MNXR195673: quercetin 3-O-methyltransferase

Reaction: S-adenosyl-L-homocysteine (MNXM1102167) + H(+) (MNXM1) + 3',4',5,7-tetrahydroxy-3-methoxyflavone (MNXM2326) = (S)-S-adenosyl-L-methionine (MNXM1363766) + quercetin (MNXM620)
Mass and charge balanced.
Compounds:
- S-adenosyl-L-homocysteine (MNXM1102167; chebi:57856), C14H20N6O5S, charge 0, SMILES NC1=NC=NC2=C1N=CN2[C@@H]1O[C@H](CSCC[C@H]([NH3+])C(=O)[O-])[C@@H](O)[C@H]1O
- H(+) (MNXM1; mnx:PROTON), H, charge 1, SMILES [H+]
- 3',4',5,7-tetrahydroxy-3-methoxyflavone (MNXM2326; chebi:57928), C16H11O7, charge -1, SMILES COC1=C(C2=CC(O)=C(O)C=C2)OC2=C(C1=O)C(O)=CC([O-])=C2
- (S)-S-adenosyl-L-methionine (MNXM1363766; chebi:142094), C15H23N6O5S, charge 1, SMILES C[S@@+](CC[C@H]([NH3+])C(=O)[O-])C[C@H]1O[C@@H](N2C=NC3=C2N=CN=C3N)[C@H](O)[C@@H]1O
- quercetin (MNXM620; chebi:57694), C15H9O7, charge -1, SMILES O=C1C(O)=C(C2=CC(O)=C(O)C=C2)OC2=C1C(O)=CC([O-])=C2
EC numbers: 2.1.1.76 (quercetin 3-O-methyltransferase)

The same reaction in each source database:
- SABIO-RK 2136: S-Adenosyl-L-methionine + Quercetin = S-Adenosyl-L-homocysteine + 3',4',5,7-Tetrahydroxy-3-methoxyflavone
